Transport, Golgi Apparatus in Saccharomyces cerevisiae S288C
Subsystem of iMM904, a genome-scale metabolic model of Saccharomyces cerevisiae S288C. It holds 6 reactions and 2 genes.

1. CO2 Golgi transport (CO2tg)
   CO2 [cytosol] ⇌ CO2 [golgi apparatus]

2. GDP mannose antiport (GDPMANNtg)
   GDP-D-mannose [cytosol] + GMP [golgi apparatus] → GDP-D-mannose [golgi apparatus] + GMP [cytosol]
   Genes: VRG4

3. GDP Golgi transport via proton anitport (GDPt3g)
   GDP [golgi apparatus] + H+ [cytosol] ⇌ GDP [cytosol] + H+ [golgi apparatus]

4. Phosphatidylethanolamine Golgi transport  yeast specific (PEtg_SC)
   Phosphatidylethanolamine yeast specific [cytosol] ⇌ Phosphatidylethanolamine yeast specific [golgi apparatus]

5. UDPgalactose transport  Golgi apparatus (UDPGALt2g)
   UDPgalactose [cytosol] → UDPgalactose [golgi apparatus]
   Genes: HUT1

6. Phosphatidylserine Golgi transport  yeast specific (PStg_SC)
   Phosphatidylserine yeast specific [cytosol] ⇌ Phosphatidylserine yeast specific [golgi apparatus]

Genes: VRG4, HUT1